RBM28: innate immunity interactions
Curated in InnateDB. Organism: Homo sapiens.

RNF2 (RING1B) physically associates with RBM28 (physical association). anti bait coimmunoprecipitation, epithelial cell, prostate gland, PMID 24457600